WEE2 (WEE2 oocyte meiosis inhibiting kinase)
Homo sapiens, iPTMnet

Substrates (phosphorylation sites) (1):
- CDK1 (cyclin dependent kinase 1): Y15 (UniProt); PMID 18669648
